# maleylacetate reductase
KEGG reaction R09224

[Equation]
5-Methylmaleylacetate + NADH + H+ <=> 2-Methyl-3-oxoadipate + NAD+

[Compounds]
NAD+ (C00003, C21H28N7O14P2)
NADH (C00004, C21H29N7O14P2)
H+ (C00080, H)
5-Methylmaleylacetate (C18306, C7H8O5)
2-Methyl-3-oxoadipate (C18307, C7H10O5)

[Substrate-product pairs]
NAD+ / NADH (RC00001)
5-Methylmaleylacetate / 2-Methyl-3-oxoadipate (RC00107)

[Pathways]
Toluene degradation (map00623)
Microbial metabolism in diverse environments (map01120)

[Enzymes]
maleylacetate reductase (EC 1.3.1.32)

[Orthologs]
maleylacetate reductase (K00217)
